Tetrahydrofolate interconversion in Pseudomonas fluorescens (strain Pf0-1)

Class: One-carbon metabolism

Member: Bifunctional protein FolD, gene folD (Pfl01_3699), UniProt Q3K9W7, EC 1.5.1.5, 3.5.4.9
  (6R)-5,10-methylene-5,6,7,8-tetrahydrofolate + NADP(+) = (6R)-5,10-methenyltetrahydrofolate + NADPH [RHEA:22812]
  (6R)-5,10-methenyltetrahydrofolate + H2O = (6R)-10-formyltetrahydrofolate + H(+) [RHEA:23700]
  Function: Catalyzes the oxidation of 5,10-methylenetetrahydrofolate to 5,10-methenyltetrahydrofolate and then the hydrolysis of 5,10-methenyltetrahydrofolate to 10-formyltetrahydrofolate.
  Evidence for the pathway: by sequence model
Member: Serine hydroxymethyltransferase 1, gene glyA1 (Pfl01_2312), UniProt Q3KDV1, EC 2.1.2.1
  (6R)-5,10-methylene-5,6,7,8-tetrahydrofolate + glycine + H2O = (6S)-5,6,7,8-tetrahydrofolate + L-serine [RHEA:15481]
  Cofactors: pyridoxal 5'-phosphate
  Location: Cytoplasm
  Function: Catalyzes the reversible interconversion of serine and glycine with tetrahydrofolate (THF) serving as the one-carbon carrier. This reaction serves as the major source of one-carbon groups required for the biosynthesis of purines, thymidylate, methionine, and other important biomolecules. Also exhibits THF-independent aldolase activity toward beta-hydroxyamino acids, producing glycine and aldehydes, via a retro-aldol mechanism.
  Evidence for the pathway: by sequence model
Member: Serine hydroxymethyltransferase 2, gene glyA2 (Pfl01_4877), UniProt Q3K6J0, EC 2.1.2.1
  (6R)-5,10-methylene-5,6,7,8-tetrahydrofolate + glycine + H2O = (6S)-5,6,7,8-tetrahydrofolate + L-serine [RHEA:15481]
  Cofactors: pyridoxal 5'-phosphate
  Location: Cytoplasm
  Evidence for the pathway: by sequence model
Member: Serine hydroxymethyltransferase 3, gene glyA3 (Pfl01_5208), UniProt Q3K5K9, EC 2.1.2.1
  (6R)-5,10-methylene-5,6,7,8-tetrahydrofolate + glycine + H2O = (6S)-5,6,7,8-tetrahydrofolate + L-serine [RHEA:15481]
  Cofactors: pyridoxal 5'-phosphate
  Location: Cytoplasm
  Evidence for the pathway: by sequence model
